gdf6a (ZFIN:ZDB-GENE-980526-373)
GO-CAM causal activity model. Organism: Danio rerio.

Annotated activities:
- gdf6a acts causally upstream of or within embryonic skeletal system development [mutant phenotype: PMID 19129173]
- gdf6a acts causally upstream of or within retina homeostasis [mutant phenotype: PMID 23307924]
- gdf6a acts causally upstream of or within dorsal/ventral pattern formation [mutant phenotype: PMID 19164594]
- gdf6a acts causally upstream of or within blood vessel morphogenesis [mutant phenotype: PMID 12413901]
- gdf6a acts causally upstream of or within retinal cone cell differentiation [mutant phenotype: PMID 24681822]
- gdf6a acts causally upstream of or within skeletal muscle fiber development [mutant phenotype: PMID 23133395]
- gdf6a acts causally upstream of or within regulation of cell population proliferation [mutant phenotype: PMID 23737474]
- gdf6a acts causally upstream of or within negative regulation of vascular endothelial growth factor signaling pathway [mutant phenotype: PMID 29284606]
- gdf6a acts causally upstream of or within retinal cone cell fate determination [mutant phenotype: PMID 30592497]
- gdf6a acts causally upstream of or within camera-type eye photoreceptor cell differentiation [genetic interaction: PMID 24681822]
- gdf6a acts causally upstream of or within blood vessel maturation [mutant phenotype: PMID 29284606]
- gdf6a acts causally upstream of or within retina vasculature development in camera-type eye [mutant phenotype: PMID 29522511]
- gdf6a acts causally upstream of or within positive regulation of BMP signaling pathway [mutant phenotype: PMID 23133395]
- gdf6a acts causally upstream of or within camera-type eye development [mutant phenotype: PMID 19129173]
- gdf6a acts causally upstream of or within determination of ventral identity [mutant phenotype: PMID 12601179]
- gdf6a acts causally upstream of or within embryonic camera-type eye development [mutant phenotype: PMID 21070663]
- gdf6a acts causally upstream of or within embryonic retina morphogenesis in camera-type eye [mutant phenotype: PMID 17634100]
- gdf6a acts causally upstream of or within photoreceptor cell fate commitment [mutant phenotype: PMID 26893342]
- gdf6a acts causally upstream of or within regulation of BMP signaling pathway [mutant phenotype: PMID 12601179]
- gdf6a acts causally upstream of or within retina development in camera-type eye [mutant phenotype: PMID 17236135]
- gdf6a acts causally upstream of or within retinal ganglion cell axon guidance [mutant phenotype: PMID 19164594]